# PNPLA3, patatin-like phospholipase domain containing 3 (Macaca mulatta)

Lipid-related gene in the LIPID MAPS Proteome Database (LMP014646). Gene ID 712340. UniProt F6VKY9.

Map Location: chromosome:10
Similarity: Contains patatin domain.
KEGG pathways: Acylglycerol degradation; Glycerolipid metabolism; Metabolic pathways
GO function: diolein transacylation activity (IEA); mono-olein transacylation activity (IEA); phospholipase A2 activity (IEA); triglyceride lipase activity (IEA)
GO process: triglyceride biosynthetic process (IEA)
GO component: membrane (IEA)
Domains: Acyl transferase/acyl hydrolase/lysophospholipase; Patatin/Phospholipase A2-related